Relations of Homo sapiens RPL3L in Comparative Toxicogenomics Database, through Pathway Commons

RPL3L is affected by N(alpha)-methyl-L-tryptophan [PMID 31054353]; asbestos [PMID 22398240]; lead(0) [PMID 19921347]; tris(2-butoxyethyl) phosphate [PMID 29024780]; urethane [PMID 28818685]; valproic acid [PMID 29154799].